C1b-C2b:*-*:C1c+C5a-C2b+C5a; C1c-C2b:O1a-*:C1b+C2b-C2b+C2b
KEGG reaction class RC02115 (atom-type changes at the reaction centre, the different atoms and the matched atoms)

Substrate-product pairs:
(2E)-5-Methylhexa-2,4-dienoyl-CoA / 3-Hydroxy-5-methylhex-4-enoyl-CoA

Reactions:
(2E)-5-Methylhexa-2,4-dienoyl-CoA + H2O <=> 3-Hydroxy-5-methylhex-4-enoyl-CoA (R08093)

Pathways:
Pinene, camphor and geraniol degradation (rn00907)
Microbial metabolism in diverse environments (rn01120)

Orthologs:
enoyl-CoA hydratase [EC:4.2.1.17] (K01692)
3-hydroxyacyl-CoA dehydrogenase / enoyl-CoA hydratase / 3-hydroxybutyryl-CoA epimerase [EC:1.1.1.35 4.2.1.17 5.1.2.3] (K01782)
3-hydroxyacyl-CoA dehydrogenase / enoyl-CoA hydratase / 3-hydroxybutyryl-CoA epimerase / enoyl-CoA isomerase [EC:1.1.1.35 4.2.1.17 5.1.2.3 5.3.3.8] (K01825)
